RHEA:32567: (+)-camphene synthase

Enzyme classification: EC 4.2.3.116, (+)-camphene synthase
Equation: (2E)-geranyl diphosphate = (1R,4S)-camphene + diphosphate
Left side:
- (2E)-geranyl diphosphate [geranyl diphosphate(3−)]: CHEBI:58057; formula C10H17O7P2, charge -3; SMILES CC(C)=CCC/C(C)=C/COP(=O)([O-])OP(=O)([O-])[O-]
Right side:
- (1R,4S)-camphene [(+)-camphene]: CHEBI:20; formula C10H16, charge 0; SMILES C=C1[C@H]2CC[C@H](C2)C1(C)C
- diphosphate [diphosphate(3−)]: CHEBI:33019; formula HO7P2, charge -3; SMILES O=P([O-])([O-])OP(=O)([O-])O
Reaction SMILES (left to right): CC(C)=CCC/C(C)=C/COP(=O)([O-])OP(=O)([O-])[O-]>>C=C1[C@H]2CC[C@H](C2)C1(C)C.O=P([O-])([O-])OP(=O)([O-])O
Status: approved, chemically balanced.
Cross-references: MetaCyc RXN-8576; KEGG R09971
Specific form of: (2E)-geranyl diphosphate = camphene + diphosphate (RHEA:80391)

Enzymes curated in Swiss-Prot (1 proteins, 1 organisms):
- Salvia officinalis (Sage): (+)-bornyl diphosphate synthase, chloroplastic (O81192; experimental; PMID:9614092)

Literature: PMID:8109978, PMID:3392006, PMID:6693393, PMID:9614092
